9 reactions in ModelSEED biochemistry, ordered through shared intermediates.

1. unnamed reaction (rxn41159): 2 ATP + L-Serine + L-Phenylalanine => 2 ADP + 2 Phosphate + 2 H+ + 3-benzyl-6-(hydroxymethyl)-DKP
2. cyclo(L-Phe-L-Ser) monooxygenase (rxn47495): 2 O2 + 2 Reduced flavin + 3-benzyl-6-(hydroxymethyl)-DKP <=> 2 H2O + 2 H+ + 2 Flavin + 3-benzyl-3,6-dihydroxy-6-(hydroxymethyl)-DKP
3. 3-benzyl-3,6-dihydroxy-6-(hydroxymethyl)-diketopiperazine glutathione S-transferase (rxn46149): 2 GSH + 3-benzyl-3,6-dihydroxy-6-(hydroxymethyl)-DKP <=> 2 H2O + 3-benzyl-3,6 -bis(glutathione)- 6-(hydroxymethyl)-DKP
4. 3-benzyl-3,6 -bis(glutathione)- 6-(hydroxymethyl)-diketopiperazine gamma-glutamyltransferase (rxn48304): 3-benzyl-3,6 -bis(glutathione)- 6-(hydroxymethyl)-DKP => H+ + 2 5-Oxoproline + 3-benzyl-3,6 -bis(cysteinylglycine)- 6-(hydroxymethyl)-DKP
5. unnamed reaction (rxn48329): 2 H2O + H+ + 3-benzyl-3,6 -bis(cysteinylglycine)- 6-(hydroxymethyl)-DKP => 2 Glycine + 3-benzyl-3,6 -bis(cysteinyl)- 6-(hydroxymethyl)-DKP
6. unnamed reaction (rxn41968): 2 H2O + 3-benzyl-3,6 -bis(cysteinyl)- 6-(hydroxymethyl)-DKP => 2 NH3 + 2 Pyruvate + H+ + 3-benzyl-3,6 -disulfanyl- 6-(hydroxymethyl)-DKP
7. FAD-dependent 3-benzyl-3,6 -dithio-6-(hydroxymethyl)-diketopiperazine dithiol oxidase (rxn43576): O2 + H+ + 3-benzyl-3,6 -disulfanyl- 6-(hydroxymethyl)-DKP <=> H2O2 + 3-benzyl-3,6 -disulfide-6-(hydroxymethyl)-DKP. EC 1.8.3.2
8. unnamed reaction (rxn47443): 3-benzyl-3,6 -disulfide-6-(hydroxymethyl)-DKP => N-desmethyl-gliotoxin
9. unnamed reaction (rxn46976): S-Adenosyl-L-methionine + N-desmethyl-gliotoxin <=> S-Adenosyl-homocysteine + H+ + gliotoxin

These steps belong to the MetaCyc pathway gliotoxin biosynthesis.
Classes: Secondary Metabolite Biosynthesis